telithromycin
Homo sapiens, Comparative Toxicogenomics Database, MeSH C106791

Telithromycin results in decreased activity of protein:
- ABCB11 (PMID 20829430)

Interactions in context:
- telithromycin inhibits the reaction [CYP3A4 protein results in decreased methylation of Oxycodone] (PMID 19755414)
- telithromycin inhibits the reaction [CYP3A4 protein results in increased chemical synthesis of noroxycodone] (PMID 19755414)
- telithromycin binds to and results in decreased activity of THRA protein (PMID 25752796)
